ditrans,hexacis-nonaprenyl-diphosphate:isopentenyl-diphosphate nonaprenylcistransferase
KEGG reaction R08753

## Equation
di-trans,poly-cis-Nonaprenyl diphosphate + Isopentenyl diphosphate <=> di-trans,poly-cis-Decaprenyl diphosphate + Diphosphate

## Compounds
- Diphosphate (C00013, H4P2O7)
- Isopentenyl diphosphate (C00129, C5H12O7P2)
- di-trans,poly-cis-Decaprenyl diphosphate (C04509, C50H84O7P2)
- di-trans,poly-cis-Nonaprenyl diphosphate (C17438, C45H76O7P2)

## Substrate-product pairs
- Isopentenyl diphosphate / di-trans,poly-cis-Decaprenyl diphosphate (RC00279)

## Enzymes
- (EC 2.5.1.-)
